MNXR179479: RXN-6524

Reaction: 2-oxoglutarate (MNXM1368744) + O2 (MNXM735438) + gibberellin A44 (closed lactone form) (MNXM736482) = CO2 (MNXM13) + succinate (MNXM25) + Gibberellin A38 (MNXM731852)
Mass and charge balanced.
Compounds:
- 2-oxoglutarate (MNXM1368744; chebi:16810), C5H4O5, charge -2, SMILES O=C([O-])CCC(=O)C(=O)[O-]
- O2 (MNXM735438; chebi:15379), O2, charge 0, SMILES O=O
- gibberellin A44 (closed lactone form) (MNXM736482; metacycM:CPD-638), C20H25O5, charge -1, SMILES C=C1C[C@]23C[C@@]1(O)CC[C@H]2[C@@]12CCC[C@](C)(C(=O)OC1)[C@H]2[C@@H]3C(=O)[O-]
- CO2 (MNXM13; chebi:16526), CO2, charge 0, SMILES O=C=O
- succinate (MNXM25; chebi:30031), C4H4O4, charge -2, SMILES O=C([O-])CCC(=O)[O-]
- Gibberellin A38 (MNXM731852; chebi:175651), C20H25O6, charge -1, SMILES C=C1C[C@]23C[C@@]1(O)CC[C@H]2[C@@]12CC[C@H](O)[C@](C)(C(=O)OC1)[C@H]2[C@@H]3C(=O)[O-]

The same reaction in each source database:
- ModelSEED rxn30875 (RXN-6524; reac_864): O2 + 2-Oxoglutarate + Gibberellin 44 = CO2 + Succinate + GA38
